AMP biosynthesis via de novo pathway in Prochlorococcus marinus subsp. pastoris (strain CCMP1986 / NIES-2087 / MED4)

Class: Purine metabolism

Sub-pathway: AMP from IMP
Step 1 of 2: Adenylosuccinate synthetase, gene purA (PMM0506), UniProt Q7V2H1, EC 6.3.4.4
  IMP + L-aspartate + GTP = N(6)-(1,2-dicarboxyethyl)-AMP + GDP + phosphate + 2 H(+) [RHEA:15753]
  Cofactors: Mg(2+)
  Location: Cytoplasm
  Evidence for the pathway: by sequence model
